Causal activity model. Organism: Mus musculus.

1. activity of Poc1b [sequence orthology: PMID 37070736]
   occurs in: sperm [PMID 37070736]
   is causally upstream of or within single fertilization [sequence orthology: PMID 37070736]

2. activity of Poc1b [mutant phenotype: PMID 37070736]
   occurs in: sperm [PMID 37070736]
   is causally upstream of or within homeostasis of number of cells [mutant phenotype: PMID 37070736]

3. activity of Poc1b [mutant phenotype: PMID 37070736]
   is causally upstream of or within sperm motility [mutant phenotype: PMID 37070736]

4. activity of Poc1b [mutant phenotype: PMID 37070736]
   is causally upstream of or within acrosome assembly [mutant phenotype: PMID 37070736]

5. activity of Poc1b [mutant phenotype: PMID 37070736]
   is causally upstream of or within sperm flagellum assembly [mutant phenotype: PMID 37070736]

Gene products: Poc1b

Model: Poc1b mouse PMID:37070736